UBE2J1 (ubiquitin-conjugating enzyme E2, J1, U)
Signalling relations curated in SPIKE. Organism: Homo sapiens.

Interacts with: TOPORS (Y2H) [PMID 19690564]; BAP1 (Y2H) [PMID 19690564]; LRSAM1 (Y2H) [PMID 19690564]; SYVN1 (Y2H) [PMID 19690564]; PJA2 (Y2H) [PMID 19690564]; UBA1 (Y2H) [PMID 19549727]; BRCA1 (Y2H) [PMID 19690564]; BIRC2 (Y2H) [PMID 19690564]; TRIM27 (Y2H) [PMID 19549727]; RNF5 (Y2H) [PMID 17145710]